A KEGG module

[Reaction steps]
1. UDP-N-acetyl-alpha-D-glucosamine => UDP-2-acetamido-4-dehydro-2,6-dideoxyglucose. UDP-N-acetyl-alpha-D-glucosamine <=> UDP-2-acetamido-4-dehydro-2,6-dideoxyglucose + H2O (R10266, EC 4.2.1.135); catalysed by UDP-N-acetylglucosamine 4,6-dehydratase (wbpM, wbgZ, K24300).
2. UDP-2-acetamido-4-dehydro-2,6-dideoxyglucose => UDP-2-acetamido-2,6-dideoxy-alpha-D-galactose. UDP-2-acetamido-4-dehydro-2,6-dideoxyglucose <=> UDP-2-acetamido-2,6-dideoxy-alpha-D-galactose (R12555); catalysed by UDP-4-keto-D-FucNAc 4-reductase (wbpK, K24312).

[Required orthologs, block by block]
1. UDP-N-acetylglucosamine 4,6-dehydratase (wbpM, wbgZ, K24300)
2. UDP-4-keto-D-FucNAc 4-reductase (wbpK, K24312)

[Logical definition]
K24300 K24312

This module is UDP-D-FucNAc biosynthesis, UDP-GlcNAc => UDP-D-FucNAc.
KEGG module M01032
Class: Pathway modules > Glycan metabolism > Nucleotide sugar biosynthesis

[Pathways]
* O-Antigen nucleotide sugar biosynthesis (map00541)
* Metabolic pathways (map01100)
* Biosynthesis of nucleotide sugars (map01250)

[References]
* King JD et al. Review: Lipopolysaccharide biosynthesis in Pseudomonas aeruginosa. Innate Immun 15:261-312 (2009) doi:10.1177/1753425909106436
